Possible Homo sapiens genes, matched automatically to the figure's text: MB, ATF6, CRIPTO, TFAM

Caption: Nitric oxide dose effect on mitochondrial function and endoplasmic reticulum stress. High NO activates an ER stress response that induces apoptosis, at least in some types of cells, such as β-cells and macrophages. Depletion of ER Ca2+ and activation of the ERS pathway, including ATF6 activation and CHOP induction, was also detected in these cell types after treatment with NO. The soluble protein CRIPTO (also known as TDGF1) and its cell-surface receptor, 78 kDa glucose-regulated protein (GRP78), have crucial roles in promoting quiescence and in the maintenance of many cell types, including haematopoietic stem cells (HSCs). Under hypoxic conditions, HIF1α binds to hypoxia responsive elements (HREs) in the promoter region of CRIPTO and activates its expression. CRIPTO then binds to GRP78 and stimulates glycolytic metabolism-related proteins. This acts as a link between the ERS response and cell metabolism that finally controls stem cell fate. In addition, a low concentration of NO inhibits CcO and induces AMPK, which activates glycolysis. This can help to maintain pluripotency and cell proliferation. NO could have a protective effect under hypoxic conditions because the activation of AMPK inhibits CHOP expression and prevents apoptosis. This figure shows the relationship between NO, mitochondrial function and ERS and its impact on stem cell development. ERSE: Endoplasmic reticulum stress element; MB: Mitochondrial biogenesis; OXPHOS: Oxidative phosphorylation. AMPK: AMP-activated protein kinase; ATF 6: Transcription factor 6; CcO: Cytochrome c oxidase; CREB: cAMP response element binding protein; ERS: Endoplasmic reticulum stress; ESCs: Embryonic stem cells; Sgc: Soluble guanylate cyclase; cGMP: Cyclic guanosine monophosphate; HIF: Hypoxia inducible factor; HSP70: Heat shock protein 70; JNK: c-Jun-NH2-terminal kinase; MAPK: Mitogen-activated protein kinase; MB: Mitochondrial biogenesis; MD: Mitochondrial dynamics; NO: Nitric Oxide; NOS: Nitric oxide synthase; NRF-1: Nuclear respiratory factor 1; OXPHOS: Oxidative phosphorylation; PERK: Protein kinase-like endoplasmic reticulum kinase; PSCs: Pluripotent stem cells; PGC-1α: Peroxisome proliferator activated receptor γ coactivator 1α; ROS: Reactive oxygen species; Tfam: Mitochondrial transcription factor A; UPR: Unfolded protein response.
Paper: Regulation of mitochondrial function and endoplasmic reticulum stress by nitric oxide in pluripotent stem cells. Estefania Caballano-Infantes, et al. World J Stem Cells. 2017 Feb 26;9(2):26-36. PMC5329687, F1
Pathway figure: Nitric oxide dose effect on mitochondrial function and endoplasmic reticulum stress
